Reaction: (R)-carnitine [side 1] + (9E)-octadec-9-enoylcarnitine [side 2] = (R)-carnitine [side 2] + (9E)-octadec-9-enoylcarnitine [side 1]
Mass and charge balanced. Transport between compartments.

The same reaction in each source database:
- BiGG: L-Carnitine [cytosol] + Elaidic carnitine [mitochondrion] = L-Carnitine [mitochondrion] + Elaidic carnitine [cytosol]

Names: HMR 2667

Source identifiers: BiGG HMR_2667
MetaNetX MNXR158557
